Ganglioside GD3(t18:0)

SwissLipids class SLM:000758470.
Synonyms: N-acetyl-alpha-neuraminosyl-(2->8)-N-acetyl-alpha-neuraminosyl-(2->3)-beta-D-galactosyl-(1->4)-beta-D-glucosyl-(1<->1')-ceramide(t18:0)(2-) 
Parent class: Ganglioside GD3
Formula: C53H90N3O30R
SMILES: O([C@@H]1[C@H]([C@H](O[C@@H]2[C@H](O[C@@H](OC[C@@H]([C@@H]([C@@H](CCCCCCCCCCCCCC)O)O)NC(=O)*)[C@@H]([C@H]2O)O)CO)O[C@@H]([C@@H]1O)CO)O)[C@]3(O[C@]([C@@H]([C@H](C3)O)NC(C)=O)([C@@H]([C@H](O[C@]4(O[C@]([C@@H]([C@H](C4)O)NC(C)=O)([C@@H]([C@@H](CO)O)O)[H])C(=O)[O-])CO)O)[H])C([O-])=O
ChEBI: CHEBI:141664
Lipid structures in the class: 85